Regulon: Rex regulon
Species: Clostridium scindens ATCC 35704
Database: RegPrecise 3
Biological process: Energy metabolism
Effector: NADH
Regulator family: Rex
Regulator locus tag: CLOSCI_00613
Regulog: Rex - Clostridia-3
Regulator type: Transcription factor
Regulation mode: repressor
Size: 2 genes in 2 operons
Method: comparative genomics reconstruction; positions are relative to the first gene's start codon

Regulated operons:
- stpK. Sites: ATGTTAAATATATAACAA at -107 (score 5.6); AAGTTAAAAAAATATCAA at -69 (score 5). Genes: stpK (CLOSCI_02187): Mn2+-dependent serine/threonine protein kinase.
- adhE. Sites: TTGTTAAAAAAATATCAA at -54 (score 5.5); TTGACAAATAATTAACAA at -29 (score 5.3). Genes: adhE (CLOSCI_02188): Alcohol dehydrogenase (EC 1.1.1.1), Fe-dependent; Acetaldehyde dehydrogenase (EC 1.2.1.10).
